Organism: Nocardiaceae
Source: RegPrecise 3
Regulator type: Transcription factor
Genomes: Rhodococcus sp. RHA1 (2 genes); Rhodococcus erythropolis PR4 (4 genes); Rhodococcus opacus B4 (4 genes)
Most common sites: TGTGGTCTGACCACA, TGTGGTCAGACCACA

Regulated gene orthologs, most conserved first:
- lldR (Lactate-responsive regulator LldR in Actinobacteria, GntR family): 3 of 3 genomes (RHA1_ro03478, RER_52690, ROP_32710)
- lldE (L-lactate dehydrogenase, Fe-S oxidoreductase subunit LldE): 3 of 3 genomes (RHA1_ro03479, RER_52680, ROP_32720)
- lldF (L-lactate dehydrogenase, Iron-sulfur cluster-binding subunit LldF): 2 of 3 genomes (RER_52670, ROP_32730)
- lldG (L-lactate dehydrogenase, subunit LldG): 2 of 3 genomes (RER_52660, ROP_32740)

Regulog: LldR - Nocardiaceae
Biological process: Lactate utilization
Effector: L-lactate
Regulator family: GntR/Others
